# The Bacillus thuringiensis Vegetative Insecticidal Protein-3 (Vip3) Family (TC 1.C.105)

Transporter Classification Database family. Class 1: Channels/Pores; subclass 1.C: Pore-Forming Toxins (Proteins and Peptides). Superfamily: RTX-toxin Superfamily. 21 transport systems.

1.C.105.1.1  The vegetative insecticidal protein, Vip3Aa (Vip3A, Vip3-Bt4, Vip3V) of 789 aas (Sauka et al. 2012). Kunthic et al. 2017 showed it forms pores in a pH range from 5.0 to 8.0 using trypsin-activated Vip3Aa. The toxin formed ion channels with a diameter of 1.4 nm at pH 8.0, and pore size gradually decreased with reduced pH (Kunthic et al. 2017).
  Example: Vip3Aa of Bacillus thuringiensis (F6GPK9) [Firmicutes]
  Substrates: cation
  Protein: F6GPK9 - Vegetative insecticidal protein - Bacillus thuringiensis - 1 TMS

1.C.105.1.2  The vegetative insecticidal protein Vip3Ca2 (803 aas) (Sauka et al. 2012).
  Example: Vip3Ca2 of Bacillus thuringiensis (G9DCX5) [Firmicutes]
  Substrates: cation
  Protein: G9DCX5 - Vip3 protein - Bacillus thuringiensis - 1 TMS

1.C.105.1.3  Uncharacterized protein of 1179 aas.
  Example: Cellvibrionaceae bacterium AOL6 [UP of]
  Protein: WP_111989805.1 - hypothetical protein - Cellvibrionaceae bacterium AOL6 - 1 TMS

1.C.105.2.1  The 235 kDa rhoptry protein (1081 aas) (Proellocks et al. 2010)
  Example: Rhoptry protein of Plasmodium yoelii (Q7RFQ7) [Alveolata]
  Substrates: molecule
  Protein: Q7RFQ7 - 235 kDa rhoptry protein - Plasmodium yoelii yoelii

1.C.105.2.2  Viral A-type inclusion protein (2011 aas). This protein includes a large hydrophilic domain that is homologous to regions in the dystrophins (TC# 8.A.66) the nucleoporin, 1.I.1.1.1, Q02455, the TypeIV protein secretion system, 3.A.7.12.1, O25262, and the KX family protein, 2.A.112.3.2, G0ZX98.
  Example: Inclusion protein of Trichomonas vaginalis (A2ETW9) [Parabasalia]
  Substrates: cation
  Protein: A2ETW9 - Viral A-type inclusion protein, putative - Trichomonas vaginalis

1.C.105.2.3  Uncharacterized protein of 973 aas. This protein is also homologous to the nucleoprin, 1.I.1.1.1; Q02455 and the TypeIV protein secretion system, 3.A.7.12.1; O25262.
  Example: UP of Paramecium tetraurelia [Alveolata (ciliates)]
  Protein: GSPATT00026040001 (A0EEH7) - Chromosome undetermined scaffold_91, whole genome shotgun sequence - Paramecium tetraurelia

1.C.105.2.4  Uncharacterized protein of 642 aas. It has an N-terminal 90 residue domain that resembles a domain (residues 442 - 526) in TrpY1 (TC# 1.A.4.4.1) of 642 aas.
  Example: UP of Tetrahymena thermophila [Alveolata (ciliates)]
  Protein: Q24GL4 - Putative uncharacterized protein - Tetrahymena thermophila (strain SB210) - 4 TMS

1.C.105.2.5  Uncharacterized protein of 1418 aas
  Example: UP of Paramecium tetraurelia [Alveolata (ciliates)]
  Protein: GSPATT00018498001 (A0DML3) - Chromosome undetermined scaffold_56, whole genome shotgun sequence - Paramecium tetraurelia

1.C.105.2.6  Fibronectin binding autolysin/adhesin of 1395 aas, AtlC.
  Example: AtlC of Staphylococcus caprae [Firmicutes]
  Substrates: molecule
  Protein: Q9AIS0 - Fibronectin binding autolysin - Staphylococcus caprae

1.C.105.2.7  Surface protein with adhesive and autolytic activity of 1463 aas, Aas (Hell et al. 1998).
  Example: Aas of Staphylococcus sparophyticus [Firmicutes]
  Substrates: molecule
  Protein: O86919 - AAS surface protein - Staphylococcus saprophyticus

1.C.105.2.8  Uncharacterized protein of 529 aas.
  Example: UP of Ruminococcus torques [Firmicutes]
  Protein: A5KMI4 - Uncharacterized protein - Ruminococcus torques ATCC 27756 - 3 TMS

1.C.105.2.9  MCU homologue (872 aas; 2 TMSs)
  Example: MCU homologue of Halanaerobium praevalens (E3DLQ2) [Bacteria]
  Substrates: molecule
  Protein: E3DLQ2 - Putative uncharacterized protein - Halanaerobium praevalens (strain ATCC 33744 / DSM 2228 / GSL) - 2 TMS

1.C.105.2.10  Reticulocyte binding protein of 2968 aas, a homologue of PSAC throughout half of its length.
  Example: Reticulocyte binding protein of Plasmodium falciparum [Alveolata]
  Substrates: molecule
  Protein: W7G0Y1 - Reticulocyte-binding protein - Plasmodium falciparum Santa Lucia

1.C.105.2.11  Uncharacterized protein of 1212 aas
  Example: UP of Mycoplasma anatis
  Protein: F9QCH4 - Uncharacterized protein - Mycoplasma anatis 1340 - 1 TMS

1.C.105.2.12  Uncharacterized protein of 875 aas
  Example: UP of of Cellulophaga algicola
  Protein: E6X5M3 - Uncharacterized protein - Cellulophaga algicola (strain DSM 14237 / IC166 / ACAM 630) - 1 TMS

1.C.105.2.13  Uncharacterized protein of 710 aa
  Example: UP of Naumovozyma dairenensis (Saccharomyces dairenensis)
  Protein: G0W922 - Uncharacterized protein - Naumovozyma dairenensis (strain ATCC 10597 / BCRC 20456 / CBS 421 / NBRC 0211 / NRRL Y-12639)

1.C.105.2.14  Uncharacterized protein of 1810 aas
  Example: UP of Plasmodium gallinaceum
  Protein: CRG96273 - CRG96273.1 conserved Plasmodium protein, unknown function - Plasmodium gallinaceum

1.C.105.2.15  Uncharacterized protein of 1295 aas, similar to AMEV15.
  Example: UP of Choristoneura rosaceana entomopoxvirus L
  Protein: YP_008004571.1 - Length: - Choristoneura rosaceana entomopoxvirus

1.C.105.2.16  Putative Ca2+ channel toxin protein of 620 aas.
  Example: Channel of Plasmodium falciparum
  Substrates: calcium(2+)
  Protein: VWP77622.1 - conserved Plasmodium protein, unknown function - Plasmodium falciparum 3D7

1.C.105.2.17  Protein import across the second inner membane (apicoplast membrane) (Wunderlich 2022).
  Example: channel protein of Plasmodium falciparum
  Protein: TOC75 (Q8I576) - Protein TOC75, putative - Plasmodium falciparum (isolate 3D7) - 1 TMS

1.C.105.2.18  
  Substrates: molecule
  Protein: UNF62127.1